Text mining of the figure suggests these Mus musculus genes: Smad2, Smad3, Smad4

Caption: Diagram of miR-130a-3p on PF in inflammatory and fibrotic phases. In the inflammatory phase, activation of the NF-κB signaling pathway increases the expression of miR-130a-3p, while overexpression of miR-130a-3p inhibits LPS-induced production of TNF-α. In the fibrotic phase, TGF-β1 decreases miR-130a-3p expression through the TGF-β1/Smad pathway. Meanwhile, miR-130a-3p targets TGF-βRII and therefore inhibits the TGF-β1/Smad pathway.
Paper: MiR-130a-3p Alleviates Inflammatory and Fibrotic Phases of Pulmonary Fibrosis Through Proinflammatory Factor TNF-α and Profibrogenic Receptor TGF-βRII. Yan Ding, et al. Front Pharmacol. 2022;13:863646. PMC9006815, F10
Pathway figure: MiR-130a-3p Alleviates Inflammatory and Fibrotic Phases of Pulmonary Fibrosis Through Proinflammatory Factor TNFA and Profibrogenic Receptor TGFBRII
